Type: protein
Organism: Homo sapiens

Targets:
[this protein] down-regulates the activity of PIK3C3 by binding; regulator modified by phosphorylation:Ser113;Ser120. PMID 28059666
[this protein] down-regulates the activity of PIK3R4 by binding; regulator modified by phosphorylation:Ser113;Ser120. PMID 28059666
[this protein] down-regulates the activity of Vps34 Complex I (complex) by binding; regulator modified by phosphorylation:Ser113;Ser120. PMID 24785657

Regulator: NRBF2
Identifier: Q96F24
Protein name: Nuclear receptor-binding factor 2